N,1-dihexadecanoyl-sn-glycero-3-phosphoethanolamine + H2O = N-hexadecanoylethanolamine + 1-hexadecanoyl-sn-glycero-3-phosphate + H(+)
Rhea reaction RHEA:45592

Left side:
- N,1-dihexadecanoyl-sn-glycero-3-phosphoethanolamine [N,1-dipalmitoyl-sn-glycero-3-phosphoethanolamine(1−)]: CHEBI:85335; formula C37H73NO8P, charge -1; SMILES CCCCCCCCCCCCCCCC(=O)NCCOP(=O)([O-])OC[C@H](O)COC(=O)CCCCCCCCCCCCCCC
- H2O [water]: CHEBI:15377; formula H2O, charge 0; SMILES O
Right side:
- N-hexadecanoylethanolamine [palmitoyl ethanolamide]: CHEBI:71464; formula C18H37NO2, charge 0; SMILES CCCCCCCCCCCCCCCC(=O)NCCO
- 1-hexadecanoyl-sn-glycero-3-phosphate [1-palmitoyl-sn-glycerol 3-phosphate(2−)]: CHEBI:57518; formula C19H37O7P, charge -2; SMILES CCCCCCCCCCCCCCCC(=O)OC[C@@H](O)COP(=O)([O-])[O-]
- H(+) [hydron]: CHEBI:15378; formula H, charge 1; SMILES [H+]
Reaction SMILES (left to right): CCCCCCCCCCCCCCCC(=O)NCCOP(=O)([O-])OC[C@H](O)COC(=O)CCCCCCCCCCCCCCC.[H]O[H]>>CCCCCCCCCCCCCCCC(=O)NCCO.CCCCCCCCCCCCCCCC(=O)OC[C@@H](O)COP(=O)([O-])[O-].[H+]
Status: approved, chemically balanced.
Specific form of: N,1-diacyl-sn-glycero-3-phosphoethanolamine + H2O = an N-acylethanolamine + a 1-acyl-sn-glycero-3-phosphate + H(+) (RHEA:53164)

Enzymes curated in Swiss-Prot (8 proteins, 5 organisms):
- Mus musculus (Mouse): Napepld, N-acyl-phosphatidylethanolamine-hydrolyzing phospholipase D (Q8BH82; physiological direction left-to-right; experimental; PMID:14634025); Gdpd1, Lysophospholipase D GDPD1 (Q9CRY7; physiological direction left-to-right; experimental; PMID:25596343)
- Bos taurus (Bovine): NAPEPLD, N-acyl-phosphatidylethanolamine-hydrolyzing phospholipase D (Q58CN9; physiological direction left-to-right; by similarity)
- Homo sapiens (Human): NAPEPLD, N-acyl-phosphatidylethanolamine-hydrolyzing phospholipase D (Q6IQ20; physiological direction left-to-right; by similarity); GDPD1, Lysophospholipase D GDPD1 (Q8N9F7; physiological direction left-to-right; by similarity)
- Pongo abelii (Sumatran orangutan) (Pongo pygmaeus abelii): NAPEPLD, N-acyl-phosphatidylethanolamine-hydrolyzing phospholipase D (Q5RCU3; physiological direction left-to-right; by similarity)
- Rattus norvegicus (Rat): Gdpd1, Lysophospholipase D GDPD1 (Q0VGK4; physiological direction left-to-right; by similarity); Napepld, N-acyl-phosphatidylethanolamine-hydrolyzing phospholipase D (Q769K2; physiological direction left-to-right; by similarity)

Literature: PMID:25596343, PMID:14634025
